Equation: uridine in 25S rRNA + S-adenosyl-L-methionine = N(3)-methyluridine in 25S rRNA + S-adenosyl-L-homocysteine + H(+)
Participants:
- uridine in 25S rRNA: GENERIC:13939; reactive part UMP residue (CHEBI:65315)
- S-adenosyl-L-methionine [S-adenosyl-L-methionine zwitterion]: CHEBI:59789; formula C15H23N6O5S, charge 1; SMILES C[S+](CC[C@H]([NH3+])C(=O)[O-])C[C@H]1O[C@@H](n2cnc3c(N)ncnc32)[C@H](O)[C@@H]1O
- N(3)-methyluridine in 25S rRNA: GENERIC:13940; reactive part N(3)-methyluridine 5'-phosphate residue (CHEBI:74502)
- S-adenosyl-L-homocysteine [S-adenosyl-L-homocysteine zwitterion]: CHEBI:57856; formula C14H20N6O5S, charge 0; SMILES Nc1ncnc2c1ncn2[C@@H]1O[C@H](CSCC[C@H]([NH3+])C(=O)[O-])[C@@H](O)[C@H]1O
- H(+) [hydron]: CHEBI:15378; formula H, charge 1; SMILES [H+]
Reaction SMILES (left to right): *O[C@H]1[C@@H](O)[C@H](N2C=CC(=O)NC2=O)O[C@@H]1COP(*)(=O)[O-].C[S+](CC[C@H]([NH3+])C(=O)[O-])C[C@H]1O[C@@H](N2C=NC3=C2N=CN=C3N)[C@H](O)[C@@H]1O>>*O[C@H]1[C@@H](O)[C@H](N2C=CC(=O)N(C)C2=O)O[C@@H]1COP(*)(=O)[O-].NC1=NC=NC2=C1N=CN2[C@@H]1O[C@H](CSCC[C@H]([NH3+])C(=O)[O-])[C@@H](O)[C@H]1O.[H+]
Status: approved, chemically balanced.
General form of 1 reaction(s):
- uridine(2634) in 25S rRNA + S-adenosyl-L-methionine = N(3)-methyluridine(2634) in 25S rRNA + S-adenosyl-L-homocysteine + H(+) (RHEA:43188)

Enzymes curated in Swiss-Prot (1 proteins, 1 organisms):
- Schizosaccharomyces pombe (strain 972 / ATCC 24843) (Fission yeast): bmt5 (O94480)

Literature: PMID:24335083

Enzyme classification: EC 2.1.1.313, 25S rRNA (uracil(2634)-N(3))-methyltransferase
Rhea entry RHEA:54588.
